Kinetic measurements of one enzymatic reaction
Microbacterium esteraromaticum: Xaa-Pro dipeptidase (EC 3.4.13.9), Q9WX55. Source: Cloning of a novel prolidase gene from Aureobacterium esteraromaticum (PMID 9989239).
  forward direction; recombinant; kcat/Km(Ala-Pro) 6800 M^-1 s^-1, kcat 0.68 s^-1, Km(Ala-Pro) 0.0001 M

Reaction: H2O + Ala-Pro <-> Alanine + Proline (SABIO-RK)